# T-box(Ala) regulon

Organism: Staphylococcus carnosus subsp. carnosus TM300
Source: RegPrecise 3
Regulator type: RNA regulatory element
Size: 1 genes in 1 operons
Method: comparative genomics reconstruction; positions are relative to the first gene's start codon

Regulated operons:
- alaS. Element: AATTCGCATAAAGAT... at -246 (score 96.5). Genes: alaS (Sca_1230): Alanyl-tRNA synthetase (EC 6.1.1.7).

Biological process: Amino acid metabolism
Effector: Ala-tRNA
Regulator family: RF00230
Regulog: T-box(Ala) - Staphylococcaceae
